antitoxin CcdA
KEGG ortholog K19164
Symbol: ccdA

[Functional classification]
  KEGG Orthology (KO) > Brite Hierarchies > Protein families: signaling and cellular processes > Prokaryotic defense system
  Prokaryotic defense system > Toxin-antitoxin system (TA system) > Type II TA system > CcdB-CcdA

[Cross-references]
  COG: COG5302

[References]
  Madl T et al. Structural basis for nucleic acid and toxin recognition of the bacterial antitoxin CcdA. J Mol Biol 364:170-85 (2006) doi:10.1016/j.jmb.2006.08.082
